MNXR177920: Sterol 14Alpha-Demethylase

Reaction: formate (MNXM39) + NADP(+) (MNXM5) + 4,4-dimethyl-5alpha-cholesta-8,14,24-trien-3beta-ol (MNXM726167) + H2O (WATER) = 32-oxolanosterol (MNXM6859) + O2 (MNXM735438) + NADPH (MNXM738702)
Mass and charge balanced.
EC numbers: 1.14.13.70 (Transferred entry: 1.14.14.154)

The same reaction in each source database:
- BiGG HMR_1479 (Sterol 14Alpha-Demethylase): Formate + H2O H2O + Nicotinamide adenine dinucleotide phosphate + 4 4 dimethylcholesta 8 14 24 trienol C29H46O = Nicotinamide adenine dinucleotide phosphate - reduced + O2 O2 + 4,4-Dimethyl-14Alpha-Formyl-5Alpha-Cholesta-8,24-Dien-3Beta-Ol
- ModelSEED rxn26896 (RXN66-305.c): NADPH + O2 + 4,4-dimethyl-14alpha-formyl-5alpha-cholesta-8,24-dien-3beta-ol = H2O + NADP + Formate + 4,4-Dimethyl-5alpha-cholesta-8,14,24-trien-3beta-ol
- ModelSEED rxn26897 (RXN66-305.r): NADPH + O2 + 4,4-dimethyl-14alpha-formyl-5alpha-cholesta-8,24-dien-3beta-ol = H2O + NADP + Formate + 4,4-Dimethyl-5alpha-cholesta-8,14,24-trien-3beta-ol
- ModelSEED rxn31033 (RXN66-305; reac_1234): NADPH + O2 + 4,4-dimethyl-14alpha-formyl-5alpha-cholesta-8,24-dien-3beta-ol = H2O + NADP + Formate + 4,4-Dimethyl-5alpha-cholesta-8,14,24-trien-3beta-ol
- VMH HMR_1479: O2 + Nicotinamide adenine dinucleotide phosphate - reduced + 4,4-Dimethyl-14Alpha-Formyl-5Alpha-Cholesta-8,24-Dien-3Beta-Ol => Water + Nicotinamide adenine dinucleotide phosphate + Formate + 4,4-dimethyl-5alpha-cholesta-8,14,24-trien-3beta-ol
